Pathway figure: The new FAK-TAK1-MAPKs/NFKB signaling axis in LPS-induced inflammatory response in ALI
Paper: FAK mediates LPS-induced inflammatory lung injury through interacting TAK1 and activating TAK1-NFκB pathway. Xi Chen, et al. Cell Death Dis. 2022 Jul;13(7):589. PMC9270420, F7

Caption: Upon LPS challenge, activated FAK directly interacts with TAK1 and then phosphorylates TAK1 to activate MAPKs and NFκB signals, which leads to inflammatory cytokine overproduction in both cultured macrophages and lung tissues.
